Protein: H3-3A (H3.3 histone A)
Species: Sus scrofa
Database: PhosphoSitePlus regulatory sites
Protein type: DNA-binding
UniProt: Q71LE2

Modified sites with a known effect (4):
- K4 trimethylation: ____ARTkQTARKST | domain Histone | process: transcription, inhibited | note: mesenchymal stem/stroma cells of obese pigs had suppressed transcription compared to lean pigs | PMID 32893712
- K9 trimethylation: RTKQTARkSTGGKAP | domain Histone | process: transcription, inhibited | note: mesenchymal stem/stroma cells of obese pigs had suppressed transcription compared to lean pigs | PMID 32893712
- K27 trimethylation: LATKAARkSAPSTGG | domain Histone | process: cell differentiation, inhibited; transcription, inhibited | note: mesenchymal stem/stroma cells of obese pigs had suppressed transcription compared to lean pigs; tributyrin treatment: positive regulators of cell proliferation were enriched for H3K27me3 ; low levels of trimethylated H3K27 detected | PMID 19536841; 32893712; 34943981
- K27 monomethylation: LATKAARkSAPSTGG | domain Histone | process: transcription, inhibited | note: low levels of trimethylated H3K27 detected | PMID 19536841
